# Tetrahydrobiopterin
KEGG compound C00272
Also called: 5,6,7,8-Tetrahydrobiopterin; 2-Amino-6-(1,2-dihydroxypropyl)-5,6,7,8-tetrahydoro-4(1H)-pteridinone; L-erythro-Tetrahydrobiopterin

Properties
- Formula: C9H15N5O3
- Exact mass: 241.1175
- Mol weight: 241.25

Reactions
- Dihydrobiopterin + NADH + H+ <=> Tetrahydrobiopterin + NAD+ (R01793, EC 1.5.1.34)
- Dihydrobiopterin + NADPH + H+ <=> Tetrahydrobiopterin + NADP+ (R01794, EC 1.5.1.34)
- Tetrahydrobiopterin + L-Phenylalanine + Oxygen <=> Dihydrobiopterin + L-Tyrosine + H2O (R01795, EC 1.14.16.1)
- Tetrahydrobiopterin + 2 NADP+ <=> Biopterin + 2 NADPH + 2 H+ (R01812, EC 1.5.1.33)
- Tetrahydrobiopterin + NADP+ <=> 6-Lactoyl-5,6,7,8-tetrahydropterin + NADPH + H+ (R01813, EC 1.1.1.153)
- Tetrahydrobiopterin + L-Tryptophan + Oxygen <=> 5-Hydroxy-L-tryptophan + Dihydrobiopterin + H2O (R01814, EC 1.14.16.4)
- Tetrahydrobiopterin + L-Tyrosine + Oxygen <=> 3,4-Dihydroxy-L-phenylalanine + Dihydrobiopterin + H2O (R01815, EC 1.14.16.2)
- L-Phenylalanine + Tetrahydrobiopterin + Oxygen <=> L-Tyrosine + 4a-Hydroxytetrahydrobiopterin (R07211, EC 1.14.16.1)
- L-Tyrosine + Tetrahydrobiopterin + Oxygen <=> 3,4-Dihydroxy-L-phenylalanine + 4a-Hydroxytetrahydrobiopterin (R07212, EC 1.14.16.2)
- L-Tryptophan + Tetrahydrobiopterin + Oxygen <=> 5-Hydroxy-L-tryptophan + 4a-Hydroxytetrahydrobiopterin (R07213, EC 1.14.16.4)
- Tetrahydrobiopterin + 2 NADP+ <=> 6-Pyruvoyltetrahydropterin + 2 NADPH + 2 H+ (R08208, EC 1.1.1.153)
- L-Phenylalanine + Tetrahydrobiopterin + Oxygen <=> 3-Hydroxy-L-phenylalanine + 4a-Hydroxytetrahydrobiopterin (R10729, EC 1.14.16.7)
- Tetrahydrobiopterin + NADP+ <=> 6-(1'-Hydroxy-2'-oxopropyl)-tetrahydropterin + NADPH + H+ (R11764, EC 1.1.1.21)
- Tetrahydrobiopterin + NADP+ <=> 7,8-Dihydrobiopterin + NADPH + H+ (R11765, EC 1.5.1.3, 1.5.1.33)

Pathways
- Folate biosynthesis (map00790)
- Metabolic pathways (map01100)
- Biosynthesis of cofactors (map01240)
- Fluid shear stress and atherosclerosis (map05418)

Modules
- Tetrahydrobiopterin biosynthesis, GTP => BH4 (M00842)

Networks
- Phenylalanine and tyrosine metabolism (nt06016)
- Dopamine and serotonin metabolism (nt06028)
- Parkinson disease (nt06463)
- Neuroactive ligand signaling (nt06544)

Classification
- Compounds with biological roles > Vitamins and cofactors > Cofactors > Coenzymes

Cross-references
- CAS: 17528-72-2
- PubChem: 3570
- ChEBI: 15372 59560
- KNApSAcK: C00018229
- PDB-CCD: H4B[PDBj]
- NIKKAJI: J247.815C
